Target: 5-HT3A
Class: ligand-gated ion channel
Family: 5-HT3 receptors
Subunits: 5-HT3A

Ligands:
- Endogenous: 5-hydroxytryptamine (agonist; pKi 6.5-6.9; human; PMID 9463477, 11489465, 8818349, 11104834)
- Endogenous: 5-hydroxytryptamine (agonist; pEC50 5.5-6.4; human; PMID 9950429, 8848005, 7565620, 10521471, 9463477, 16081679, 10825381)
- Endogenous: Ca2+ (allosteric modulator, negative; human; Decreased single channel conductance, increased channel activation rate, increased deactivation rate, increased desensitization rate, decrease in agonist apparent affinity.; PMID 9508827, 10582123)
- Endogenous: Ca2+ (allosteric modulator, negative; mouse; Decreased single channel conductance, increased channel activation rate, increased deactivation rate, increased desensitization rate, decrease in agonist apparent affinity.; PMID 7620711, 16096341, 11675031)
- Endogenous: Mg2+ (allosteric modulator, negative; mouse; decrease in agonist apparent affinity.; PMID 7620711, 11675031)
- Endogenous: Mg2+ (allosteric modulator, negative; human; Decrease in agonist apparent affinity.; PMID 10582123)
- Endogenous: Zn2+ (allosteric modulator, biphasic; mouse; Positive (1-10μM): increased potency of 5-HT, decreased desensitization rate, reduced effect in the presence of Mg2+ or Ca2+.  Negative (30-300μM).; PMID 7620711, 10771284)
- Approved drug: alosetron (antagonist, selective; pKi 9.5; human; PMID 17652911)
- Approved drug: azasetron (antagonist; pKi 8.5; human; PMID 11489465)
- Approved drug: cocaine (antagonist; pKi 5.1-5.4; human; PMID 11489465, 8818349)
- Approved drug: granisetron (antagonist, selective; pKi 8.6-8.8; human; PMID 7565620, 8818349)
- Approved drug: metoclopramide (antagonist; pKi 6.0-6.4; human; PMID 11489465, 8818349)
- Approved drug: ondansetron (antagonist, selective; pKi 7.8-8.3; human; PMID 7565620, 11489465, 8818349)
- Approved drug: palonosetron (antagonist, selective; pKi 10.5; human; PMID 20724042)
- Approved drug: tropisetron (antagonist, selective; pKi 8.5-8.8; human; PMID 7565620, 9463477)
- Approved drug: tubocurarine (antagonist; pKi 6.6-7.1; mouse; PMID 7790853, 9680250)
- Approved drug: tubocurarine (antagonist; pKi 4.8; human; PMID 11489465, 8818349)
- Approved drug: diltiazem (channel blocker, non-selective; pIC50 4.7; human; PMID 21505038)
- Approved drug: diltiazem (channel blocker; pIC50 4.2-5.3; mouse; PMID 10457085, 19420755)
- (S)-zacopride (agonist, partial agonist, selective; pKi 9.0; human; low intrinsic activity partial agonist; PMID 11489465, 23594147)
- 1-phenylbiguanide (agonist; pKi 4.7-5.6; human; PMID 7565620, 9463477, 11489465, 7790853, 8818349)
- 1-phenylbiguanide (agonist, selective; pEC50 4.1; human; PMID 8848005)
- 1-phenylbiguanide (agonist, partial agonist; pKi 6.2; mouse; PMID 7790853)
- 1-phenylbiguanide (agonist, partial agonist; pEC50 4.5; mouse; PMID 7984286)
- 2-methyl-5-HT (agonist, selective; pEC50 5.5-5.6; human; PMID 9950429, 8848005, 7565620, 9463477)
- 2-methyl-5-HT (agonist; pKi 6.0-6.7; human; PMID 7565620, 9463477, 8818349, 11104834)
- meta-chlorphenylbiguanide (agonist; pEC50 6.7-6.9; rat; PMID 9756382, 10204690)
- meta-chlorphenylbiguanide (agonist; pKi 6.6-7.2; human; PMID 7565620, 9463477, 11489465, 8818349, 11104834)
- meta-chlorphenylbiguanide (agonist; pKi 9.0; rat; PMID 7565620, 9517385)
- meta-chlorphenylbiguanide (agonist, selective; pEC50 5.4-5.8; human; PMID 9950429, 8848005, 7565620, 9463477, 10204690)
- CSTI-300 (agonist, partial agonist; pKi 8.6; human; PMID 32102919)
- SR57227A (agonist, selective; pEC50 5.4; rat; PMID 8891244)
- [3H]meta-chlorophenylbiguanide (agonist, partial agonist; pKd 9.0; mouse; PMID 9517385)
- quipazine (agonist, partial agonist; pKi 9.5; human; PMID 11489465)
- 5-hydroxyindole (allosteric modulator, positive; mouse; decreased desensitization rate, decreased deactivation rate, increased apparent affinty of 5-HT.; PMID 10457085, 7680589, 9225290, 18187416)
- ethanol (allosteric modulator, positive; mouse; increased channel activation rate, decreased desensitisation rate, decreased deactivation rate.; PMID 16257471, 7541281, 9518697, 16520747)
- trichloroethanol (allosteric modulator, positive; mouse; increased channel activation rate, decreased desensitization rate, decreased deactivation rate.; PMID 16257471, 7541281, 9518697, 16520747, 18094321)
- (R)-zacopride (antagonist; pKi 7.9; human; PMID 11489465)
- AZD0328 (antagonist; pKi 7.9; human; PMID 21919481)
- [3H](S)-zacopride (antagonist; pKd 8.7; human; PMID 8994113)
- [3H]GR65630 (antagonist; pKd 8.6-9.3; human; PMID 9463477, 17652911)
- [3H]LY278584 (antagonist; pKd 8.5; human; PMID 8419547)
- [3H]granisetron (antagonist; pKd 8.9; human; PMID 11489465, 8818349)
- [3H]ramosetron (antagonist; pKd 9.8; human; PMID 7565620)
- cilansetron (antagonist; pKi 9.3; human; PMID 17652911)
- ramosetron (antagonist; pKi 10.0; human; PMID 17652911)
- ricasetron (antagonist; pKi 8.2; human; PMID 11489465)
- TMB-8 (channel blocker; pIC50 5.1-5.3; mouse; PMID 10381768, 19420755)
- TMB-8 (channel blocker, non-selective; pIC50 4.9; human; PMID 10381768)
- bilobalide (channel blocker, non-selective; pIC50 3.3; human; PMID 21505038)
- ginkgolide B (channel blocker, non-selective; pIC50 3.1; human; PMID 21505038)
- picrotoxin (channel blocker; pIC50 4.4-4.5; mouse; PMID 14625088, 12646280)
- picrotoxinin (channel blocker, non-selective; pIC50 5.0; human; PMID 21505038)